Reaction: 2 H(+) (MNXM1) + (25R)-3alpha,7alpha,12alpha-trihydroxy-5beta-cholestan-26-oate (MNXM730275) + NADPH (MNXM738702) = NADP(+) (MNXM5) + (25R)-3alpha,7alpha,12alpha-trihydroxy-5beta-cholestan-26-al (MNXM730282) + H2O (WATER)
Mass and charge balanced.
Compounds:
- H(+) (MNXM1; mnx:PROTON), H, charge 1, SMILES [H+]
- (25R)-3alpha,7alpha,12alpha-trihydroxy-5beta-cholestan-26-oate (MNXM730275; chebi:58734), C27H45O5, charge -1, SMILES C[C@H](CCC[C@@H](C)[C@H]1CC[C@H]2[C@@H]3[C@H](O)C[C@@H]4C[C@H](O)CC[C@]4(C)[C@H]3C[C@H](O)[C@]12C)C(=O)[O-]
- NADPH (MNXM738702; chebi:57783), C21H26N7O17P3, charge -4, SMILES NC(=O)C1=CN([C@@H]2O[C@H](COP(=O)([O-])OP(=O)([O-])OC[C@H]3O[C@@H](N4C=NC5=C4N=CN=C5N)[C@H](OP(=O)([O-])[O-])[C@@H]3O)[C@@H](O)[C@H]2O)C=CC1
- NADP(+) (MNXM5; chebi:58349), C21H25N7O17P3, charge -3, SMILES NC(=O)C1=CC=C[N+]([C@@H]2O[C@H](COP(=O)([O-])OP(=O)([O-])OC[C@H]3O[C@@H](N4C=NC5=C4N=CN=C5N)[C@H](OP(=O)([O-])[O-])[C@@H]3O)[C@@H](O)[C@H]2O)=C1
- (25R)-3alpha,7alpha,12alpha-trihydroxy-5beta-cholestan-26-al (MNXM730282; chebi:48940), C27H46O4, charge 0, SMILES C[C@H](CCC[C@@H](C)C=O)[C@H]1CC[C@H]2[C@@H]3[C@H](O)C[C@@H]4C[C@H](O)CC[C@]4(C)[C@H]3C[C@H](O)[C@]12C
- H2O (WATER; mnx:WATER), H2O, charge 0, SMILES [H]O[H]

The same reaction in each source database:
- BiGG: 2 H+ + Nicotinamide adenine dinucleotide phosphate - reduced + 3alpha,7alpha,12alpha-Trihydroxy-5beta-cholestanoate = H2O H2O + Nicotinamide adenine dinucleotide phosphate + 3alpha,7alpha,12alpha-Trihydroxy-5beta-cholestan-26-al
- VMH: Water + Nicotinamide adenine dinucleotide phosphate + 3alpha,7alpha,12alpha-trihydroxy-5beta-cholestan-27-al => 2 h + Nicotinamide adenine dinucleotide phosphate - reduced + 3alpha,7alpha,12alpha-Trihydroxy-5beta-cholestanoate

Names: 5-beta-cholestane-3-alpha,7-alpha,12-alpha-triol 27-hydroxylase

Source identifiers: BiGG P45027A13m_cho, VMH RE2626C, VMH RE2626M
MetaNetX MNXR102267
